L-histidine degradation into L-glutamate in Acinetobacter baumannii (strain AB0057)

Class: Amino-acid degradation

Sub-pathway: N-formimidoyl-L-glutamate from L-histidine
Step 2 of 3: Urocanate hydratase, gene hutU (AB57_3860), UniProt B7I271, EC 4.2.1.49
  4-imidazolone-5-propanoate = trans-urocanate + H2O [RHEA:13101]
  Cofactors: NAD(+)
  Location: Cytoplasm
  Evidence for the pathway: by sequence model
Step 3 of 3: Imidazolonepropionase, gene hutI (AB57_3857), UniProt B7I268, EC 3.5.2.7
  4-imidazolone-5-propanoate + H2O = N-formimidoyl-L-glutamate [RHEA:23660]
  Cofactors: Zn(2+), Fe(3+)
  Location: Cytoplasm
  Function: Catalyzes the hydrolytic cleavage of the carbon-nitrogen bond in imidazolone-5-propanoate to yield N-formimidoyl-L-glutamate. It is the third step in the universal histidine degradation pathway.
  Evidence for the pathway: by sequence model
